Relations of Homo sapiens ARID3B in Comparative Toxicogenomics Database, through Pathway Commons
Gene-to-gene relations here were derived automatically, often by joining two papers through a shared chemical. They need not mean that one gene acts on the other.

ARID3B has its expression controlled by BRCA1 [PMID 25522274]; FGF2 [PMID 37664457].
ARID3B is affected by 2-methylcholine [PMID 21179406]; 4,4'-sulfonyldiphenol [PMID 31601247]; Arsenic [PMID 32525701]; CGP 52608 [PMID 28238834]; FREE Fe [PMID 20368581]; Iron [PMID 20368581]; N(alpha)-methyl-L-tryptophan [PMID 31054353]; Resveratrol [PMID 23557933]; aristolochic acid A [PMID 33212167]; avobenzone [PMID 31016361]; bisphenol A [PMID 37567409]; cadmium atom [PMID 24376830]; caffeine [PMID 35688186]; calcitriol [PMID 16002434]; cisplatin [PMID 27392435]; cobalt dichloride [PMID 19320972]; copper(II) sulfate [PMID 19549813]; dicrotophos [PMID 28302478]; doxorubicin [PMID 29803840]; fulvestrant [PMID 31601247]; nickel atom [PMID 25583101]; paracetamol [PMID 29067470, 33387578]; silicon dioxide [PMID 25351596]; sunitinib [PMID 31533062]; tunicamycin [PMID 29453283].
ARID3B is affected by urethane [PMID 28818685].
ARID3B is in a complex with RORA.